Mannosyl5-N-Glycans (cpd36152) in ModelSEED biochemistry

formula C50H83N4O37R2, charge 1; SMILES *[NH2+][C@@H](CC(=O)N[C@@H]1O[C@H](CO)[C@@H](O[C@@H]2O[C@H](CO)[C@@H](O[C@@H]3O[C@H](CO[C@H]4O[C@H](CO[C@H]5O[C@H](CO)[C@@H](O)[C@H](O)[C@@H]5O)[C@@H](O)[C@H](O[C@H]5O[C@H](CO)[C@@H](O)[C@H](O)[C@@H]5O)[C@@H]4O)[C@@H](O)[C@H](O[C@H]4O[C@H](CO)[C@@H](O)[C@H](O)[C@@H]4O)[C@@H]3O)[C@H](O)[C@H]2NC(C)=O)[C@H](O)[C@H]1NC(C)=O)C(*)=O

Synonyms: M5 N-glycan; Man5(GlcNAc)2-[protein] (isomer 5A1,2); N(4)-(alpha-D-Man-(1->3)-[alpha-D-Man-(1->3)-[alpha-D-Man-(1->6)]-alpha-D-Man-(1->6)]-beta-D-Man-(1->4)-beta-D-GlcNAc-(1->4)-beta-D-GlcNAc)-L-Asn residue; N-{alpha-D-Man-(1->3)-[alpha-D-Man-(1->3)-[alpha-D-Man-(1->6)]-alpha-D-Man-(1->6)]-beta-D-Man-(1->4)-beta-D-GlcNAc-(1->4)-beta-DGlcNac}-L-Asn residue; a [(mannosyl)5(N-acetylglucosaminyl)2]-L-asparginyl-[protein] (isomer 5A1,2); an [alpha-D-Man-(1->3)-{alpha-D-Man-(1->3)-[alpha-D-Man-(1->6)]-alpha-D-Man-(1->6)}-beta-D-Man-(1->4)-beta-D-GlcNAc-(1->4)-beta-D-GlcNAc]-N-Asn-[protein]

MetaCyc Mannosyl5-N-Glycans; ChEBI 59087

Formed in:
- 3 H2O + Man8GlcNAc2-protein-A123B13 <=> 3 beta-D-Mannose + Mannosyl5-N-Glycans (rxn40697, EC 3.2.1.113)
- 4 H2O + Man9GlcNAc2-proteins <=> 4 beta-D-Mannose + Mannosyl5-N-Glycans (rxn43017)
- H2O + Man6-GlcNAc2-protein-A12B2 <=> beta-D-Mannose + Mannosyl5-N-Glycans (rxn47446)
- H2O + Man6GlcNAc2-protein-A12B1 <=> beta-D-Mannose + Mannosyl5-N-Glycans (rxn47484)
- H2O + Man6GlcNAc2-protein-A123 <=> beta-D-Mannose + Mannosyl5-N-Glycans (rxn47694)
Consumed in:
- UDP-N-acetylglucosamine + Mannosyl5-N-Glycans <=> UDP + H+ + Mannosyl5-N-acetyl-glucosamine2-R (rxn43035, EC 2.4.1.101)